Pathway figure: Walking down Skeletal Muscle Lane: From Inflammasome to Disease
Paper: Walking down Skeletal Muscle Lane: From Inflammasome to Disease. Nicolas Dubuisson, et al. Cells. 2021 Nov;10(11):3023. PMC8616386, F2
Text mining of the figure suggests these Homo sapiens genes: IL1B, NLRP3, TXNIP, MAVS, IL10, GSDMD

Caption: NLRP3 inflammasome priming and activation pathway. Activation of the NLRP3 inflammasome signaling pathway requires two signals. The signal ① or priming (left) is triggered by the stimulation of cytokine receptors (TNFR and IL-1R) or TLRs via several activators, such as LPS, DAMPs or PAMPs. This interaction with their respective receptors will then lead to the upregulation of several inflammasome components (NLRP3, pro-IL-1β and pro-IL-18) via the NF-κB pathway as well as to posttranslational modifications of ASC and NLRP3 protein. Signal ② or activation (right) is triggered by numerous PAMPs or DAMPs including virus, crystals, protein aggregates, LPS, bacterial toxins, or ATP, which will, in turn, activate multiple signaling cascades. The latter involves, among others, K+ efflux, ROS production, lysosomal dysfunction, and the release of mitochondrial DNA in the cytosol. These signals lead eventually to the interaction between NLRP3, ASC and pro-caspase-1, allowing the formation of the NLRP3 multiprotein inflammasome complex. Once activated, caspase 1, the head of the canonical activation, cleaves the pro-IL-1β, pro-IL-18 and Gasdermin D (GSDMD) into their mature forms, triggering pyroptosis and inflammatory cytokines release. In addition, another way leading to pyroptosis is the noncanonical pathway, where cytosolic lipopolysaccharide (LPS), via caspases 4, 5 and 11, can also cleave GSDMD and form pores into the cellular membrane. IL-1R1, IL-1 receptor type 1; PANX1, pannexin 1; ROS, reactive oxygen species; TNFR, tumor necrosis factor receptor; TRX, thioredoxin.
